Organism: Homo sapiens
Source: NetPath pathway

Members (127):
ADAM10, ADAM17, AKT1, APBB1, APH1A, APH1B, APP, ARRB1, ARRDC1, ASB2, ASCL1, CAMK4, CBL, CCN3, CCNC, CDK2, CDK8, CHAC1, CHUK, CIR1, CNTF, CNTN1, CTNNB1, CUL1, CUL5, CXCL8, DLK1, DLK2, DLL1, DLL3, DLL4, DTX1, DTX2, ELOB, ELOC, ENO1, EP300, EPN1, ESR1, FBXW7, FHL1, FURIN, GSK3B, HDAC1, HDAC2, HES1, HES5, HES6, HEY2, IL6ST
ILK, ITCH, JAG1, JAG2, JAK2, JUN, KAT2A, KAT2B, KAT5, KLF4, LCK, LEF1, LFNG, MAGEA1, MAML1, MAML2, MAML3, MAPK1, MAPK3, MDM2, MEF2C, MFAP2, MFAP5, MFNG, MIB1, MMP1, MMP14, NCOR1, NCOR2, NCSTN, NEDD4, NFKB1, NOTCH1, NOTCH2, NOTCH3, NOTCH4, NUMB, NUMBL, PEX11B, PIK3R1, PIK3R2, PLXNA1, POFUT1, PRKCQ, PRKCZ, PSEN1, PSEN2, PSENEN, RBPJ, RBX1
RELA, RFNG, RING1, RND3, ROCK1, RUNX3, SAP30, SHH, SIN3A, SKP1, SKP2, SMAD1, SMAD3, SNAI1, SNW1, SPEN, SRC, STAT3, SYNJ2BP, TCF3, TNC, TP53, USP12, WDR12, WNT1, WWP1, YY1

Category: Notch